Increase, Pro-Inflammatory Mediators leads to Impairment, Learning and memory
Key event relationship 2839, AOP-Wiki
Upstream event: Increase, Pro-Inflammatory Mediators
Downstream event: Impairment, Learning and memory

Taxa (evidence): human (low), mouse (moderate), rat (low)
Life stages: All life stages (moderate)
Sex: Unspecific (moderate)

Part of:
- Deposition of Energy Leading to Learning and Memory Impairment (AOP 483)

Description:
Inflammatory mediators such as IL-1β, TNF-α, and IL-6, can influence the normal behavior of neuronal cells and their functional connection. Overexpression of pro-inflammatory mediators disrupts the integrity and function of the neuronal network through decreased neurogenesis, synaptic complexity and increased necrosis and demyelination, ultimately impairing learning and memory (Cekanaviciute, Rosi, & Costes, 2018; Fan & Pang, 2017). Impaired short-term and long-term memory, as well as associative learning are consequences of the dysregulated expression of pro-inflammatory cytokines as reported in behavioral paradigms (Donzis & Tronson, 2014).
Under physiological conditions, cytokine levels are low but greatly increased in response to various insults. Cytokines mediate immune response through ligand binding to cell surface receptors, which activate signaling cascades such as the JAK-STAT or MAPK pathways to produce or recruit more cytokines. Once organs initiate inflammatory reactions, the cytokines can modulate different metabolic and molecular pathways that have direct effects on neurons or indirect effects mediated by microglia, astrocytes or vascular endothelial cells (Mousa & Bakhiet, 2013; Prieto & Cotman, 2018). Modulation of these pathways ultimately affects crucial neuronal networks such as that within the hippocampus, which is one of the main brain regions responsible for learning and memory (Barrientos et al., 2015; Bourgognon & Cavanagh, 2020).

Evidence collection:
The strategy for collating the evidence to support the relationship is described in Kozbenko et al 2022. Briefly, a scoping review methodology was used to prioritize studies based on a population, exposure, outcome, endpoint statement.

Weight of evidence:
Overall Weight of Evidence: Moderate

Biological plausibility:
Several reviews provide support of biological plausibility between increase in pro-inflammatory mediators and impaired learning and memory. In the central nervous system, cytokines and their receptors are constitutively expressed and affect brain plasticity, which is the ability to modify its activity and connections in response to intrinsic or extrinsic stimuli. In a pathological state, pro-inflammatory, or Th-1 type cytokines become particularly relevant in the brain and these cytokines bind to their receptors to induce a conformational change and activate intracellular signaling pathways (Mousa & Bakhiet, 2013). The main cytokines presenting detrimental effects are IL-1β, TNF-α and IL-6, as these are the most studied.
The mechanism by which these cytokines modify learning and memory processes are not clearly understood due to the complexity of inflammatory signaling, although it involves alterations in the neural circuits that regulate these processes (Bourgognon & Cavanagh, 2020; Pugh et al., 2001). Multiple studies have demonstrated that IL-1β presents a critical role in the formation of hippocampal dependent memory, as IL-1β and its receptor are highly expressed in the hippocampus. Experimentally elevated levels of IL-1β in the hippocampus lead to impaired performance in behavioral paradigms such as spatial memory, contextual learning, and passive avoidance tasks (Donzis & Tronson, 2014; Pugh et al. 2001; Yirmiya & Goshen, 2011).
There are several possible mechanisms for this detrimental effect. One proposed mechanism is through reduced N-methyl-d-aspartate (NMDA) and α-amino-3-hydroxy-5-methyl-4-isoxazolepropionic acid (AMPA) receptor functions, both of which are involved in long-term potentiation, a process that strengthens synaptic connections between neurons. Other potential mechanisms for the effects of IL-1β on brain plasticity and memory can involve the activation of several pathways such as p38 mitogen-activated protein kinase (MAPK), c-jun NH2-terminal kinase (JNK), caspase 1, nuclear factor kappa B (NF-kB), and brain-derived neurotrophic factor (BDNF). These complex pathways have roles in neuronal health, long-term potentiation, brain plasticity and ultimately learning and memory (Patterson, 2015). The mechanisms of IL-6 and TNF-α in terms of impaired cognition also remain unclear, although the pathways that these cytokines activate are similar to those of IL-1β due to the network of cytokine interactions (Donzis & Tronson, 2014).

Empirical evidence:
The empirical evidence collected for this KER comes from in-vivo studies and various methods used to assess the impairment in learning and memory. The behavioral paradigms test associative learning, as well as long and short-term memory (Bourgognon & Cavanagh, 2020).
Various studies also examined the presence of pro-inflammatory mediators induced by lipopolysaccharide (LPS) injections (Sparkman et al., 2006), Escherichia coli (E. coli) injections (Barrientos et al., 2009), direct cytokine injections (Gonzalez et al., 2009; Goshen et al., 2007; Taepavarapruk & Song, 2010), ionizing radiation (Bhat et al., 2020; Jenrow et al., 2013), surgical procedures (Tan et al., 2014) and transgenic models with overexpressed pro-inflammatory cytokines (Hein et al., 2010; Heyser et al., 1997; Moore et al., 2009).
Dose Concordance
Dose concordance relating an increase in pro-inflammatory mediators leading to an impaired learning and memory was demonstrated using various stressors, including ionizing radiation, LPS, IL-1β, and E. coli injections.
A 10 Gy X-ray irradiation in mice led to an increase in IL-6 secretion compared to dimethyl sulfoxide (DMSO) control. Impaired learning and memory were assessed by a decrease in freezing time in fear conditioning tests and a decrease in novel object recognition and object in place discrimination index (DI) (Bhat et al., 2020). A 10 Gy gamma irradiation of rats’ brains similarly indicated impaired cognitive function and an increase in OX-6+ cell density, indicative of inflammation (Jenrow et al., 2013).
Rats injected with 2.5x109 CFU of E. coli showed a significant increase in IL-1β in multiple regions of the brain, spleen and serum, along with impaired memory and learning as indicated by fear conditioning (Barrientos et al., 2009). Mice injected with 100 µg of LPS demonstrated an increase in IL-1β, TNF-α, IL-6 and IL-10 levels, while the performance in a Morris water maze was impaired, indicating impairments in spatial memory (Sparkman et al., 2006).​​​
Time Concordance
Various studies show that an increase in pro-inflammatory mediators is observed before or at the same time as impaired learning and memory. Some studies observe each event at the same time at specific timepoints. In mice injected with LPS, an increase in IL-1β, TNF-α, IL-6 and IL-10 was observed after 4 hours, while impaired learning and memory were also consistently observed 4 h after LPS injection (Sparkman et al., 2006). Both key events were also found in rats from 4 h to 8 days after E. coli injection (Barrientos et al., 2009). Cohort studies using age as a stressor in humans found increased pro-inflammatory mediators and decreased cognitive function over 6 months (Holmes et al., 2009) and 7 years (Alley et al., 2008). Many studies observe increased pro-inflammatory mediators occurring before impaired learning and memory. Rats with hippocampal injections of IL-1β showed impaired memory 24 h and 7 days later (Gonzalez et al., 2009). Rats showed increased hippocampal IL-1β and IL-6 levels 6 h after surgery to expose the right carotid artery, while learning and memory was impaired 2 weeks later (Tan et al., 2014). When mice were irradiated with X-rays, IL-6 was found to increase 24 h later, while learning and memory was impaired 5 weeks later (Bhat et al., 2020). Rats irradiated with gamma rays showed increased inflammation after 2 months, while memory was impaired after 6 months (Jenrow et al., 2013).
Incidence Concordance
Some evidence also shows that pro-inflammatory mediators increase equal to or greater than the amount that impairs learning and memory at the same stressor severity. Many of these studies were done with transgenic mice expressing IL-1β or IL6 as a stressor and showed increased levels of various pro-inflammatory mediators including ICAM-1, CCL2, IL-1α, COX-1 and MCP-1 from 2- to 147-fold, while learning and memory were decreased a maximum of 0.6-fold (Hein et al., 2010; Heyser et al., 1997; Moore et al., 2009).
Other Evidence
Multiple longitudinal cohort studies followed hundreds to thousands of older adults over the course of several years ranging from four to sixteen years and examined the relationship between pro-inflammatory marker levels and the rate of cognitive change over time. These studies reported linear negative correlations between IL-6 and TNF-α levels and learning and memory ability as the populations aged (Alley et al., 2010; Holmes et al., 2009; Schram et al., 2007).
Essentiality
Studies show that overexpression of pro-inflammatory cytokines affect learning and memory, and several treatments that alter the effects/function of pro-inflammatory mediators preserve cognitive function. The treatments included MW-151, a selective inhibitor of pro-inflammatory cytokine production, lidocaine, an anesthetic with anti-inflammatory properties, ethyl-eicosapentaenoate (E-EPA) and 1-[(4-nitrophenyl)sulfonyl]-4-phenylpiperazine (NSPP), both of which are anti-inflammatory drugs and α-melanocyte stimulating hormone (α-MSH), which antagonizes the effects of pro-inflammatory cytokines through G protein coupled receptors (Bhat et al., 2020; Gonzalez et al., 2009; Jenrow et al., 2013; Taepavarapruk and Song, 2010; Tan et al., 2014). More details are provided in the Modulating Factors section below.

Uncertainties and inconsistencies:
-
Due to the indirect linkage between the two key events, there is no clear understanding of how increases in pro-inflammatory mediators cause impaired learning and memory. (Donzis & Tronson, 2014).
-
A previous prospective population-based cohort study found an association between antihistamine use and increased risk of dementia, which is the loss of cognitive functioning. Therefore, anti-inflammatory medications such as antihistamines could modulate the progression to impaired learning and memory (Gray et al., 2015).

Known modulating factors:
Modulating factor | Details | Effects on the KER | References
Drug | NSPP (anti-inflammatory drug) | There was a 0.35-fold decrease in IL-6 levels compared to controls when 10 Gy irradiated mice were treated with NSPP. Mice that were exposed to whole brain irradiation (10 Gy) and treated with NSPP (5 mg/kg) exhibited significantly improved performance in novel object recognition and object in place. | Bhat et al., 2020
Drug | α-MSH (modulator of action of pro-inflammatory cytokines) | α-MSH injected into the hippocampus prevented the IL-1β-induced decrease in contextual fear memory. | Gonzalez et al., 2009
Drug | MW-151 (inhibitor of pro-inflammatory microglial cytokine production) | Treatment decreased the OX-6+ cell density and restored memory. | Jenrow et al., 2013
Drug | Lidocaine (an anti-inflammatory local anesthetic) | Lidocaine treatment restored IL-6 levels and improved memory. | Tan et al., 2014
Age | Young age | Rats aged 3 months showed increased IL-1β levels in the hippocampus for less time than in mice aged 24 months. Hippocampal-dependent memory was impaired in the old mice. The inflammatory response is shorter and less severe in young individuals, leading to reduced cognitive impairment. | Barrientos et al., 2009; Barrientos et al., 2012
Drug | E-EPA (known to improve cognitive function through reducing inflammation) | E-EPA reduced the increase in IL-6 expression and improved memory to control levels. | Taepavarapruk & Song, 2010

Quantitative understanding:
The table below provides some representative examples of quantitative linkages between the two key events. It was difficult to identify a general trend across all the studies due to differences in experimental design and reporting of the data. All data is statistically significant unless otherwise stated.
Dose Concordance
Reference | Experiment Description | Result
Sparkman et al., 2006 | In-vivo. Three-month-old male C57BL/6 mice were injected with 100 µg of LPS. Pro-inflammatory mediator levels were determined with immunohistochemical staining. Spatial working memory was evaluated through a Morris water maze. | IL-1β increased from 15 pg/mL (control) to 400 pg/mL. TNF-α increased from <5 pg/mL (control) to 360 pg/mL. IL-6 increased from undetectable levels (control) to 300 pg/mL. IL-10 increased from undetectable levels (control) to 260 pg/mL. Performance in the water maze was impaired in distance swam, latency and swim speed after LPS injection, with a maximum 2-fold increased swim distance.
Taepavarapruk & Song, 2010 | In-vivo. Male Long-Evans rats were administered 15 ng/µL/day of IL-1β for either 1 or 7 days. IL-1 expression was determined, and memory was assessed with an eight-arm radial maze. | IL-1β administration of 105 ng/µL resulted in a 2.5-fold increase in IL-1 expression and a 1.5-fold increase in number of entries, indicating memory impairment.
Goshen et al., 2007 | In-vivo. 2–4-month-old male mice were injected with IL-1β and IL-1ra (IL-1 receptor antagonist) at 1 or 10 ng (injected in 10 µL) doses. IL-1β was assessed by quantitative real time RT-PCR, and hippocampal IL-1ra was determined by ELISA. Contextual fear conditioning was used to assess associative learning and memory. Evaluations were taken after 3 weeks of recovery. Water maze was used for spatial memory testing. | Mice that were injected with a high dose of IL-1β (10 ng) had shorter freezing times, indicating impaired contextual fear conditioning, whereas mice injected with a low dose of IL-1β (1 ng) showed longer freezing times, indicating improved contextual fear conditioning. Spatial memory was impaired in IL-1raTG rats (astrocyte-directed overexpression of IL-1ra) as latency and path length was increased (non-significantly) in the majority of the trials compared to wild type rats.
Gonzalez et al., 2009 | In-vivo. Adult male Wistar rats had hippocampal injections of 5 ng/0.25 µL of IL-1β post-conditioning and memory was assessed through freezing behavior. | Rats injected with 5 ng/0.25 µL IL-1β displayed impaired contextual fear memory, where injected rats spent 0.6-fold less time freezing.
Bhat et al., 2020 | In-vivo. Female mice were exposed to X-ray irradiation at 0, 2, 4 and 10 Gy (5.519 Gy/min). Novel object recognition, object in place and fear conditioning evaluated memory. IL-6 levels were measured by ELISA. | There was a significant 2.97-fold increase in the secretion of IL-6 in cells irradiated with 10 Gy compared to DMSO control. DMSO was used as a control as treatment mice were also treated with NSPP solubilized in DMSO. Irradiated mice demonstrated a significant decrease in DI for novel object recognition and object in place. Irradiated mice also spent significantly less time freezing in context fear, context gen and pre-tone assessments of fear conditioning.
Jenrow et al., 2013 | In-vivo. Adult male Fischer 344 rats’ brains were irradiated with 10 Gy gamma rays. OX-6 levels (indicative of inflammation levels) were determined, and novel object recognition was performed to assess memory. | 10 Gy increased OX-6+ cell density from 1493±270 to 1966±218 cells/mm3. Also, after 10 Gy, the discrimination ratio for novel object recognition decreased from 68.76±11.30% to 21.71±10.86%.
Barrientos et al., 2009 | In-vivo. Male F344xBN F1 rats, either old (24 months) or young (3 months), received an injection of 2.5x109 CFU of E. coli. IL-1β levels were determined using ELISA and fear conditioning was performed to assess learning and memory. | Significant increases in IL-1β were observed in the hippocampus, hypothalamus, parietal cortex, serum and spleen after injection, with a maximum 4-fold increase. Injected mice also spent 0.6-fold less time freezing.
Time Concordance
Reference | Experiment Description | Result
Sparkman et al., 2006 | In-vivo. Three-month-old male C57BL/6 mice were injected with 100 µg of LPS. Pro-inflammatory mediator levels were determined with immunohistochemical staining and measured 4 h after LPS injection. Spatial working memory was evaluated 4 h after LPS injection through a Morris water maze. | IL-1β increased from 15 pg/mL (control) to 400 pg/mL. TNF-α increased from <5 pg/mL (control) to 360 pg/mL. IL-6 increased from undetectable levels (control) to 300 pg/mL. IL-10 increased from undetectable levels (control) to 260 pg/mL. Performance in the water maze was found impaired in distance swam, latency and swim speed 4 h after LPS injection, with a maximum 2-fold increased swim distance.
Gonzalez et al., 2009 | In-vivo. Adult male Wistar rats had hippocampal injections of 5 ng/0.25 µL of IL-1β post-conditioning and memory was assessed through freezing behavior. | Rats spent 0.6- to 0.7-fold less time freezing 24 h after injection with IL-1β. Rats also showed impaired long-term memory 7 days after injection when they spent 0.7-fold less time frozen.
Bhat et al., 2020 | In-vivo. Female mice were exposed to X-ray irradiation at 0, 2, 4 and 10 Gy (5.519 Gy/min). Novel object recognition, object in place and fear conditioning evaluated memory. IL-6 levels were measured by ELISA. | 24 hours after exposure to 10 Gy irradiation, mice showed a significant 2.97-fold increase in the secretion of IL-6 compared to DMSO control (DMSO was used as a control as mice were also treated with NSPP solubilized in DMSO). At week 5, irradiated mice demonstrated a significant decrease in DI for novel object recognition and object in place, and spent less time freezing in context fear, context gen and pre-tone assessments of fear conditioning.
Jenrow et al., 2013 | Adult male Fischer 344 rats’ brains were irradiated with 10 Gy 137Cs gamma rays. OX-6 levels (indicative of inflammation levels) were determined, and novel object recognition was performed to assess memory. | After 2 months, OX-6+ cell density increased from 1493±270) to 1966±218 cells/mm3. A similar but smaller increase was found after 9 months. Only measured after 6 months, the discrimination ratio for novel object recognition decreased from 68.76±11.30% to 21.71±10.86%.
Tan et al., 2014 | In-vivo. Four-month-old male Fischer 344 rats had 1 cm of right carotid artery dissected free from surrounding tissue in a 15-min surgery. IL-6 and IL-1β levels were determined by western blot and a Barnes maze was used to test spatial learning and memory. | Surgery increased IL-1β and IL-6 in the hippocampus by 2- to 3-fold compared to controls 6 h after surgery. Additionally, rats in the surgery group took 2- to 3-fold more time to identify the target in the Barnes maze task 2 weeks after surgery.
Barrientos et al., 2009 | In-vivo. Male F344xBN F1 rats, either old (24 months) or young (3 months), received an injection of 2.5x109 CFU of E. coli. IL-1β levels were determined using ELISA and fear conditioning was performed to assess hippocampal-dependent learning and memory. | Significant increases in IL-1β were observed in the hippocampus, hypothalamus, parietal cortex, serum and spleen most frequently 4 h after injection, with a maximum 4-fold increase. IL-1β in the hypothalamus was also increased in old mice up to 8 days after injection. Old mice spent less time freezing 4 days after injection, while old injected mice also spent 0.6-fold less time freezing 8 days after injection.
Alley et al., 2008 | In-vivo. A cohort study of older adults aged 70-79 years that were tested in 1988, 1991 and 1995 to determine changes in cognitive functioning and IL-6 levels. ELISA was used to measure IL-6 levels. Cognitive function was determined by various tests, including spatial recognition, spatial ability, verbal recall, language and abstraction. Short Portable Mental Status Questionnaire (SPMSQ) was used as a measure of cognitive performance. Participants were re-interviewed at 2.5 and 7 years. | As IL-6 levels increased, mean cognitive scores decreased compared to baseline cognitive scores. A linear inverse association was found between inflammation and general cognitive scores, both measured at the end of the 7-year study.
Holmes et al., 2009 | In-vivo. A cohort study of subjects with mild to severe Alzheimer’s disease who were cognitively assessed and tested for inflammatory markers. Cognitive assessments were performed using the Alzheimer's Disease Assessment Scale (ADAS-COG) test. The sandwich immunoassay multiplex cytokine assay measured TNF-α at 2, 4 and 6 months | Subjects with high TNF-α levels (3.2 [standard error (SE) 0.6]) at baseline observed greater changes in ADAS-COG over 6-months compared to subjects with low TNF-α (0.8 [SE 0.8]). The mean change in ADAS-COG score was 2.6 (±7.0) points over the 6 months.
Incidence Concordance
Reference | Experiment Description | Result
Moore et al., 2009 | In-vivo. Transgenic mice overexpressing IL-1β (activated by microinjection of FIV-Cre) for 2 weeks underwent spatial and non-spatial behavioral tasks using a Morris water maze. IL-1β, IL-1α and MCP-1 were measured by RT-PCR. | Measurement of IL-1β in hippocampal tissue revealed mRNA levels increased 22.9-fold. The pro-inflammatory mediators IL-1α and MCP-1 mRNA levels were also increased 3.1- and 147-fold, respectively. Overexpression of IL-1β in the hippocampus hindered acquisition and long-term memory retention on the spatial task but did not impact non-spatial learning.
Hein et al., 2010 | In-vivo. Male and female IL-1βXAT mice on a C57BL/6 background (containing a dormant human IL-1β gene activated by a virus expressing Cre) were injected with 1.5x104 viral particles of the feline immunodeficiency virus (expresses Cre) in the hippocampus. Fear conditioning and a Morris water maze were performed to assess learning and memory. | IL-1β was increased 15-fold in the hippocampus, and the expression of other pro-inflammatory mediators CCL2, IL-1α and COX-1 were similarly increased. Mice spent 0.6-fold less time freezing and 0.8-fold less time in the target quadrant, indicating impaired learning and memory. No differences between males and females were observed.
Heyser et al., 1997 | In-vivo. C57BL/6 x SJL hybrid mice with a GFAP-IL6 fusion gene were tested for avoidance learning and expression of ICAM-1. | Compared to non-transgenic (+/+) mice, ICAM-1 was increased 2-fold at 3 months old and 4-fold at 12 months old in both heterozygous (+/tg) and homozygous (tg/tg) transgenic mice. Also compared to +/+ mice, +/tg mice showed impaired avoidance response at 12 months old, where tg/tg mice showed impaired avoidance at 3, 6 and 12 months old.
Other Evidence
Reference | Experiment Description | Result
Alley et al., 2008 | In-vivo. A cohort study of older adults aged 70 to 79 years that were tested in 1988, 1991 and 1995 to determine changes in cognitive functioning and IL-6 levels. ELISA was used to measure IL-6 levels. Cognitive function was determined by various tests, including spatial recognition, spatial ability, verbal recall, language and abstraction. Short Portable Mental Status Questionnaire (SPMSQ) was used as a measure of cognitive performance. Participants were re-interviewed at 2.5 and 7 years. | As IL-6 levels increased, mean cognitive scores decreased compared to baseline cognitive scores. A linear inverse association was found between inflammation and general cognitive scores, both measured over the course of 7 years. Participants in the top IL-6 tertile (IL-6 > 3.8 pg/mL) had 62% increased odds of declines in global cognitive function (Odds Ratio (OR) = 1.62, 95% Confidence Interval (CI), 1.07–2.45). They also had 88% increased odds of cognitive impairment, (OR = 1.88, 95% CI, 1.20–2.94), relative to those with lower levels of IL-6.
Holmes et al., 2009 | In-vivo. A cohort study of subjects with mild to severe Alzheimer’s disease were cognitively assessed and tested for inflammatory markers. Cognitive assessments were performed using the Alzheimer's Disease Assessment Scale (ADAS-COG) test. The sandwich immunoassay multiplex cytokine assay measured TNF-α at 2, 4 and 6 months | Subjects with high TNF-α levels (3.2 [SE 0.6]) at baseline observed greater changes in ADAS-COG over 6-months compared to subjects with low TNF-α (0.8 [SE 0.8]). The mean change in ADAS-COG score was 2.6 (SD 7.0) points over the 6 months.
Schram et al., 2007 | In-vivo. The Leiden 85-plus Study, performed with participants aged 85 to 90 years (n= 705), assessed memory function and its association with inflammatory markers. IL-6 plasma levels were measured by ELISA. C-reactive protein (CRP) pro-inflammatory mediator was measured by Rate Near Infrared Particle Immunoassay. The 12-Picture Learning Test was used to evaluate memory function. | When levels of pro-inflammatory mediators were higher than baseline, delayed recall memory point estimate was negative, indicating impaired memory.

Feedback loops:
Not identified.

Taxonomic applicability:
Evidence for this relationship comes from human, rat, and mouse models, with most of the evidence in mice. The relationship is not sex or life stage specific.

References:
Alley, D. E. et al. (2008), "Inflammation and Rate of Cognitive Change in High-Functioning Older Adults", The Journals of Gerontology Series A: Biological Sciences and Medical Sciences, Vol. 63/1, Oxford University Press, Oxford, https://doi.org/10.1093/gerona/63.1.50.
Alley, D. E. et al. (2008), "Inflammation and Rate of Cognitive Change in High-Functioning Older Adults", The Journals of Gerontology Series A: Biological Sciences and Medical Sciences, Vol. 63/1, https://doi.org/10.1093/gerona/63.1.50.
Barrientos, R. M. et al. (2015), "Neuroinflammation in the normal aging hippocampus", Neuroscience, Vol. 309, Elsevier, Amsterdam, https://doi.org/10.1016/j.neuroscience.2015.03.007.
Barrientos, R. M. et al. (2009), "Time course of hippocampal IL-1 β and memory consolidation impairments in aging rats following peripheral infection", Brain, Behavior, and Immunity, Vol. 23/1, Elsevier, Amsterdam, https://doi.org/10.1016/j.bbi.2008.07.002.
Barrientos, R. M. et al. (2012), "Aging-related changes in neuroimmune-endocrine function: Implications for hippocampal-dependent cognition", Hormones and Behavior, Vol. 62/3, Elsevier, Amsterdam, https://doi.org/10.1016/j.yhbeh.2012.02.010.
Bhat, K. et al. (2020), "1-[(4-Nitrophenyl)sulfonyl]-4-phenylpiperazine treatment after brain irradiation preserves cognitive function in mice", Neuro-Oncology, Vol. 22/10, Oxford University Press, Oxford, https://doi.org/10.1093/neuonc/noaa095.
Bourgognon, J.-M. and J. Cavanagh. (2020), "The role of cytokines in modulating learning and memory and brain plasticity", Brain and Neuroscience Advances, Vol. 4, https://doi.org/10.1177/2398212820979802.
Cekanaviciute, E., S. Rosi and S. Costes. (2018), "Central Nervous System Responses to Simulated Galactic Cosmic Rays", International Journal of Molecular Sciences, Vol. 19/11, MDPI, Basel, https://doi.org/10.3390/ijms19113669.
Donzis, E. J. and N. C. Tronson. (2014), "Modulation of learning and memory by cytokines: Signaling mechanisms and long term consequences", Neurobiology of Learning and Memory, Vol. 115, Elsevier, Amsterdam, https://doi.org/10.1016/j.nlm.2014.08.008.
Fan, L. W. and Y. Pang. (2017), "Dysregulation of neurogenesis by neuroinflammation: key differences in neurodevelopmental and neurological disorders", Neural Regeneration Research, Vol. 12/3, Wolters Kluwer, https://doi.org/10.4103/1673-5374.202926.
Gonzalez, P. V. et al. (2009), "Memory impairment induced by IL-1β is reversed by α-MSH through central melanocortin-4 receptors", Brain, Behavior, and Immunity, Vol. 23/6, Elsevier, Amsterdam, https://doi.org/10.1016/j.bbi.2009.03.001.
Goshen, I. et al. (2007), "A dual role for interleukin-1 in hippocampal-dependent memory processes", Psychoneuroendocrinology, Vol. 32/8–10, Elsevier, Amsterdam, https://doi.org/10.1016/j.psyneuen.2007.09.004.
Gray, S. L. et al. (2015), "Cumulative Use of Strong Anticholinergics and Incident Dementia", JAMA Internal Medicine, Vol. 175/3, https://doi.org/10.1001/jamainternmed.2014.7663.
Hein, A. M. et al. (2010), "Sustained hippocampal IL-1β overexpression impairs contextual and spatial memory in transgenic mice", Brain, Behavior, and Immunity, Vol. 24/2, Elsevier, Amsterdam, https://doi.org/10.1016/j.bbi.2009.10.002.
Heyser, C. J. et al. (1997), "Progressive decline in avoidance learning paralleled by inflammatory neurodegeneration in transgenic mice expressing interleukin 6 in the brain", Proceedings of the National Academy of Sciences, Vol. 94/4, National Academy of Sciences, Washington, https://doi.org/10.1073/pnas.94.4.1500.
Holmes, C. et al. (2009), "Systemic inflammation and disease progression in Alzheimer disease", Neurology, Vol. 73/10, Wolters Kluwer, https://doi.org/10.1212/WNL.0b013e3181b6bb95.
Jenrow, K. A. et al. (2013), "Selective Inhibition of Microglia-Mediated Neuroinflammation Mitigates Radiation-Induced Cognitive Impairment", Radiation Research, Vol. 179/5, BioOne, https://doi.org/10.1667/RR3026.1.
Moore, A. H. et al. (2009), "Sustained expression of interleukin-1β in mouse hippocampus impairs spatial memory", Neuroscience, Vol. 164/4, Elsevier, Amsterdam, https://doi.org/10.1016/j.neuroscience.2009.08.073.
Mousa, A. and M. Bakhiet. (2013), "Role of Cytokine Signaling during Nervous System Development", International Journal of Molecular Sciences, Vol. 14/7, MDPI, Basel, https://doi.org/10.3390/ijms140713931.
Patterson, S. L. (2015), "Immune dysregulation and cognitive vulnerability in the aging brain: Interactions of microglia, IL-1β, BDNF and synaptic plasticity", Neuropharmacology, Vol. 96, Elsevier, Amsterdam, https://doi.org/10.1016/j.neuropharm.2014.12.020.
Prieto, G. A. and C. W. Cotman. (2017), "Cytokines and cytokine networks target neurons to modulate long-term potentiation", Cytokine & Growth Factor Reviews, Vol. 34, Elsevier, Amsterdam, https://doi.org/10.1016/j.cytogfr.2017.03.005.
Pugh, C. R. et al. (2001), "The immune system and memory consolidation: a role for the cytokine IL-1β", Neuroscience & Biobehavioral Reviews, Vol. 25/1, Elsevier, Amsterdam, https://doi.org/10.1016/S0149-7634(00)00048-8.
Schram, M. T. et al. (2007), "Systemic Markers of Inflammation and Cognitive Decline in Old Age", Journal of the American Geriatrics Society, Vol. 55/5, Wiley, https://doi.org/10.1111/j.1532-5415.2007.01159.x.
Sparkman, N. L. et al. (2006), "Interleukin-6 Facilitates Lipopolysaccharide-Induced Disruption in Working Memory and Expression of Other Proinflammatory Cytokines in Hippocampal Neuronal Cell Layers", Journal of Neuroscience, Vol. 26/42, Society for Neuroscience, https://doi.org/10.1523/JNEUROSCI.3376-06.2006.
Taepavarapruk, P. and C. Song. (2010), "Reductions of acetylcholine release and nerve growth factor expression are correlated with memory impairment induced by interleukin-1β administrations: effects of omega-3 fatty acid EPA treatment", Journal of Neurochemistry, Vol. 112/4, Wiley https://doi.org/10.1111/j.1471-4159.2009.06524.x.
Tan, H. et al. (2014), "Critical role of inflammatory cytokines in impairing biochemical processes for learning and memory after surgery in rats", Journal of Neuroinflammation, Vol. 11/1, Springer Nature, https://doi.org/10.1186/1742-2094-11-93.
Yirmiya, R. and I. Goshen. (2011), "Immune modulation of learning, memory, neural plasticity and neurogenesis", Brain, Behavior, and Immunity, Vol. 25/2, Elsevier, Amsterdam, https://doi.org/10.1016/j.bbi.2010.10.015.